A human network variation map (an asterisk marks a variant)

[Members]
* Type I IFN signaling pathway (N00150): (IFNA,IFNB1) -> (IFNAR1+IFNAR2) -> (JAK1,TYK2) -> (STAT1+STAT2+IRF9) => (IRF7,EIF2AK2)
* EBV LMP2A/2B to IFN signaling pathway (N00471): (LMP2A,LMP2B) -| (IFNAR1+IFNAR2)
* HSV UL41/UL13 to IFN signaling pathway (N00576): (UL41,UL13) -> SOCS3 -| JAK1
* HSV UL41 to IFN signaling pathway (N00577): UL41 -| JAK1
* MV V/P to IFN signaling pathway (N00693): (V,P) -| JAK1
* EBV LMP1 to IFN signaling pathway (N00472): LMP1 -| TYK2
* HPV E6 to IFN signaling pathway (N00377): E6 -| TYK2
* IAV NS1 to IFN signaling pathway (N00738): NS1 -> SOCS3 -| (STAT1+STAT2+IRF9)
* MV V/P/C to IFN signaling pathway (N00694): (V,P,C) -| (STAT1+STAT2+IRF9)
* HSV UL41 to IFN signaling pathway (N00578): UL41 -| (STAT1+STAT2+IRF9)
* EBV BGLF4 to IFN signaling pathway (N00473): BGLF4 -| (STAT1+STAT2+IRF9)
* KSHV vIRF2 to IFN signaling pathway (N00261): vIRF2 -| (STAT1+STAT2+IRF9)
* HSV ICP27 to IFN signaling pathway (N00575): ICP27 -| (STAT1+STAT2+IRF9)
* HPV E6 to IFN signaling pathway (N00378): E6 -| (STAT1+STAT2+IRF9)
* HPV E7 to IFN signaling pathway (N00379): E7 -| (STAT1+STAT2+IRF9)
* HCV Core to IFN signaling pathway (N00270): Core -| (STAT1+STAT2+IRF9)
* HBV pol to IFN signaling pathway (N00558): P -| (STAT1+STAT2)
* SARS-CoV-2 nsp1/6/13, ORF3a/6/7b and M to IFN signaling pathway (N01321): (nsp1,nsp6,nsp13,ORF3a,ORF6,ORF7b,M) -| STAT1
* SARS-CoV-2 nsp6/13 and ORF7a/7b to IFN signaling pathway (N01322): (nsp6,nsp13,ORF7a,ORF7b) -| STAT2

Name of this map: IFN signaling (viruses)
KEGG network variation map nt06122, Homo sapiens
Category: Viral and bacterial infections
